SynGO synapse annotation of Syt3
GO-CAM causal activity model. Organism: Mus musculus.
Rationale: Figure 2E: Recombinant Syt3 pulled down GluA2 but not other receptor subunits and also pulled down the endocytic proteins AP-2 and BRAG2; two proteins implicated in receptor endocytosis. Figure 2G: Syt3 bound GluA2 in a calcium-dependent manner and bound AP-2 and BRAG2 in the absence of calcium, and at concentrations up to 10 μM in the case of AP2. Figure 3H: The nine-amino acid 3Y tail of GluA2 is important for receptor internalization. Incubation of brain lysates with 1 μM Tat-GluA2-3Y peptide disrupts Syt3:GluA2 binding indicating that SYT3 might be interacting with GluA2 via the receptor internalization region. Figure 3A-C: Overexpression of GFP-Syt3 increases internalization of GluA1 and GluA2, whereas Syt3 knockdown or expression of a calcium-binding-deficient mutant of Syt3 abolishes stimulation-induced internalization of receptors. Figure S4: Validation of Syt3 short hairpin RNA (shRNA) knockdown used in the aforementioned assay. Figure 3D-E and S4G: Syt3 knockout neurons yield similar results; GluA2 receptors are internalized in response to AMPA and NMDA stimulation in wild-type neurons but not in Syt3 knockout neurons or in wild-type neurons treated with the Tat-GluA2-3Y peptide.. Experimental description: Rat and Mouse hippocampal neurons were used for the receptor internalization assay. Neurons were labelled with primary extracellular antibodies against GluA1 (rabbit PC246 Calbiochem) or GluA2 (mouse MAB397 Millipore) in medium for 15 min at 37°C and 5% CO2, washed for 2 min in medium, and then stimulated with 100 μM AMPA or NMDA for 2 min, followed by incubation in conditioned medium for an additional 8 min at 37°C and 5% CO2, before fixing cells with 4% paraformaldehyde. Surface receptors were labeled with Alexa 647 secondary antibodies, then cells were permeabilized and internal receptors labeled with Alexa 546 secondary antibodies. The internalization index was calculated as the ratio of internal to surface receptor fluorescence.
Gene products: Syt3

Annotated activities:
1. activity of Syt3 [PMID 30545844]
   part of: regulation of postsynaptic membrane neurotransmitter receptor levels (occurs in hippocampal formation) [PMID 30545844]